A biochemical reaction

## Equation
ATP + Isophthalate + CoA <=> AMP + Diphosphate + Isophthalyl-CoA

## Compounds
* ATP (C00002, C10H16N5O13P3)
* CoA (C00010, C21H36N7O16P3S)
* Diphosphate (C00013, H4P2O7)
* AMP (C00020, C10H14N5O7P)
* Isophthalate (C22203, C8H6O4)
* Isophthalyl-CoA (C22204, C29H40N7O19P3S)

The reaction described above: isophthalate:CoA ligase (AMP-forming)
KEGG reaction R12485

## Enzymes
* isophthalate---CoA ligase (EC 6.2.1.58)

## Cross-references
* RHEA: 61639
